Regulon: IolR regulon
Species: Streptomyces avermitilis MA-4680
Database: RegPrecise 3
Biological process: Inositol utilization
Regulator family: LacI
Regulator locus tag: SAV_7156
Regulog: IolR - Streptomycetaceae
Regulator type: Transcription factor
Regulation mode: repressor
Size: 2 genes in 2 operons
Method: comparative genomics reconstruction; positions are relative to the first gene's start codon

Regulated operons:
Operon iolR
  Sites: TCTTTGGACCGGTCCAAAAT at -135 (score 6.2); GATGTGGAACGGTCCAAGAG at -20 (score 5.9)
  iolR (SAV_7156): Inositol utilization transcriptional regulator IolR, LacI family
Operon iolG
  Sites: CTCTTGGACCGTTCCACATC at -144 (score 5.9); ATTTTGGACCGGTCCAAAGA at -29 (score 6.2)
  iolG (SAV_7155): Myo-inositol 2-dehydrogenase (EC 1.1.1.18)
